valspodar
Bos taurus, Comparative Toxicogenomics Database, MeSH C070272

Valspodar results in decreased activity of protein:
- ABCB1 (PMID 10898547)

Interactions in context:
- [valspodar results in decreased activity of ABCB1 protein] promotes the reaction [Doxorubicin results in decreased secretion of Hydrocortisone] (PMID 10898547)
- [valspodar results in decreased activity of ABCB1 protein] promotes the reaction [Mitotane results in decreased secretion of Hydrocortisone] (PMID 10898547)
